The Artificial ATP-driven Multidomain Copper Transporter (AAMCT) Family (TC 3.A.36)

Transporter Classification Database family. Class 3: Primary Active Transporters; subclass 3.A: P-P-bond-hydrolysis-driven transporters.

The Artificial ATP-driven Multidomain Copper Transporter (AAMCT) Family Evolutionary constraints are encoded in protein sequences and can be learned through the latent generative landscape (LGL) framework to predict functional sequences by leveraging evolutionary patterns, enabling exploration of uncharted sequence space. By simulating designed proteins through molecular dynamics (MD), one can gain deeper insights into the interdependencies governing structure and dynamics. Montalvillo Ortega et al. 2025 presented a synergized workflow combining LGL with MD and biochemical characterization, allowing one to explore the sequence space effectively. This approach has been applied to design and characterize two artificial multidomain ATP-driven transmembrane copper transporters, with native-like functionality. This integrative approach has proven effective in revealing the intricate relationships between sequence, structure, and function. This was achieved starting with a native P1B-type copper-transporting ATPase (Montalvillo Ortega et al. 2025).